Integrated Transcriptomic and Metabolomic Analysis of G. hirsutum and G. barbadense Responses to Verticillium Wilt Infection
Integrated Transcriptomic and Metabolomic Analysis of G. hirsutum and G. barbadense Responses to Verticillium Wilt Infection. Baoguang Xing, et al. Int J Mol Sci. 2025 Jan;26(1). PMC11720156, F5

Signaling Pathway of Glutathione Metabolism and Heatmap of Selected Annotated DEGs and DAMs
